Relb (Relb proto-oncogene, NFKB subunit)
Mus musculus, TRRUST v2

Content: regulatory links found by sentence-based text mining and checked by hand

Activated targets (2):
- Myb (Myb proto-oncogene, transcription factor): PMID 10602492, 9362453
- Trgc1 (T cell receptor gamma, constant 1): PMID 8756615

Targets reported both ways (2):
- Ccnd1 (cyclin D1): PMID 16260626, 17008396
- Myc (Myc proto-oncogene, bHLH transcription factor): PMID 16260626

Targets, direction not stated (2):
- Birc2 (baculoviral IAP repeat-containing 2): PMID 16982744
- Hes1 (hes family bHLH transcription factor 1): PMID 24892805
